Pathway figure: Filamin-A as a balance between Erk/Smad activities during cardiac valve development
Paper: Filamin-A as a balance between Erk/Smad activities during cardiac valve development. Katelynn Toomer, et al. Anat Rec (Hoboken). 2019 Jan;302(1):117-124. PMC6312478, F5

Caption: FLNA bound R-Ras can be activated through various receptor engagements (including TGFβ as depicted) leading to MAPK pathway activation of Erk1/2. pErk1/2 phosphorylates the pSmad2/3 linker region to inhibit nuclear import whereas phosphorylation of the Smad2/3 C-terminus by TGFβ-receptors result in nuclear import. Our data support a process by which pSmad2/3 nuclear import and beta1 integrin expression (possibly through R-Ras activities) are regulated through a filamin-A intermediate to balance the effects of ECM production and ECM compaction/remodeling.
